A lipid-related gene of Homo sapiens (LIPID MAPS Proteome Database).

EC Number: 2.3.1.97
Summary: Myristate, a rare 14-carbon saturated fatty acid, is cotranslationally attached by an amide linkage to the N-terminal glycine residue of cellular and viral proteins with diverse functions. N-myristoyltransferase (NMT; EC 2.3.1.97) catalyzes the transfer of myristate from CoA to proteins. N-myristoylation appears to be irreversible and is required for full expression of the biologic activities of several N-myristoylated proteins, including the alpha subunit of the signal-transducing guanine nucleotide-binding protein (G protein) GO (GNAO1; MIM 139311) (Duronio et al., 1992 [PubMed 1570339]).[supplied by OMIM, Nov 2008]
Catalytic Activity: Tetradecanoyl-CoA + glycylpeptide = CoA + N- tetradecanoylglycylpeptide.
Function: Adds a myristoyl group to the N-terminal glycine residue of certain cellular and viral proteins.
Similarity: Belongs to the NMT family.
Subcellular Location: Cytoplasm.
Tissue Specificity: Heart, gut, kidney, liver and placenta.
Reactome pathways: Activation, myristolyation of BID and translocation to mitochondria; Inactivation, recovery and regulation of the phototransduction cascade; The phototransduction cascade; Visual phototransduction
GO function: catalytic activity (TAS); glycylpeptide N-tetradecanoyltransferase activity (IEA)
GO process: apoptotic process (TAS); intrinsic apoptotic signaling pathway (TAS); in utero embryonic development (IEA); N-terminal protein myristoylation (IEA); phototransduction, visible light (TAS); positive regulation of protein insertion into mitochondrial membrane involved in apoptotic signaling pathway (TAS); protein lipoylation (TAS); regulation of rhodopsin mediated signaling pathway (TAS); rhodopsin mediated signaling pathway (TAS); viral process (TAS)
GO component: actin cytoskeleton (IDA); cell junction (IDA); cytoplasm (IDA); cytosol (TAS); plasma membrane (IDA)
Domains: Acyl-CoA N-acyltransferase; Myristoyl-CoA:protein N-myristoyltransferase; Myristoyl-CoA:protein N-myristoyltransferase, C-terminal; Myristoyl-CoA:protein N-myristoyltransferase, N-terminal; Myristoyl-CoA:protein N-myristoyltransferase, conserved site

Together, these records describe NMT1, N-myristoyltransferase 1 (Homo sapiens).